Organism: Homo sapiens
Source: miRTarBase
Content: experimentally tested microRNA to target interactions; genes are those of the organism named

Weak evidence from HITS-CLIP, PMID 19536157 (1):
TBC1D22B

Weak evidence from HITS-CLIP, PMID 23313552 (5):
- EMC8 (ER membrane protein complex subunit 8)
- MLLT1 (MLLT1 super elongation complex subunit)
- MYBL1 (MYB proto-oncogene like 1)
- SERBP1 (SERPINE1 mRNA binding protein 1)
- HBS1L (HBS1 like translational GTPase)

Weak evidence from HITS-CLIP, PMID 23824327 (3):
VEGFB NEBL FUT6

Weak evidence from HITS-CLIP, PMID 24906430 (3):
- ERBB2 (erb-b2 receptor tyrosine kinase 2)
- FAM241A (family with sequence similarity 241 member A)
- KIFC1 (kinesin family member C1)

Weak evidence from HITS-CLIP, PMID 27418678 (1):
SIRAL2

Weak evidence from PAR-CLIP, PMID 20371350 (4):
- AKT2 (AKT serine/threonine kinase 2)
- KNSTRN (kinetochore localized astrin (SPAG5) binding protein)
- SOX4 (SRY-box transcription factor 4)
- TTLL5 (tubulin tyrosine ligase like 5)

Weak evidence from PAR-CLIP, PMID 21572407 (3):
- CDC50A (cell division cycle 50 P4-ATPase accessory subunit A)
- SUMO1 (small ubiquitin like modifier 1)
- WDR77 (WD repeat domain 77)

Weak evidence from PAR-CLIP, PMID 22012620 (11):
- IER5 (immediate early response 5)
- PARP15 (poly(ADP-ribose) polymerase family member 15)
- SULT1B1 (sulfotransferase family 1B member 1)
- C4orf36 (chromosome 4 open reading frame 36)
- GPR137C (G protein-coupled receptor 137C)
- PAX7 (paired box 7)
- SCD (stearoyl-CoA desaturase)
- TOGARAM2 (TOG array regulator of axonemal microtubules 2)
- RBM28 (RNA binding motif protein 28)
- ANGPTL3 (angiopoietin like 3)
- DNAJB4 (DnaJ heat shock protein family (Hsp40) member B4)

Weak evidence from PAR-CLIP, PMID 22100165 (1):
- CDH7 (cadherin 7)

Weak evidence from PAR-CLIP, PMID 23446348 (6):
- AGFG1 (ArfGAP with FG repeats 1)
- DDIT3 (DNA damage inducible transcript 3)
- E2F1 (E2F transcription factor 1)
- FBXO41 (F-box protein 41)
- THAP8 (THAP domain containing 8)
- VHLL (VHL like)

Weak evidence from PAR-CLIP, PMID 23592263 (23):
- ARHGEF2 (Rho/Rac guanine nucleotide exchange factor 2)
- BACE2 (beta-secretase 2)
- CACNB1 (calcium voltage-gated channel auxiliary subunit beta 1)
- CCL22 (C-C motif chemokine ligand 22)
- CCND1 (cyclin D1)
- DCTN5 (dynactin subunit 5)
- FN3K (fructosamine 3 kinase)
- FSTL4 (follistatin like 4)
- GREM2 (gremlin 2, DAN family BMP antagonist)
- HMOX1 (heme oxygenase 1)
- ICMT (isoprenylcysteine carboxyl methyltransferase)
- LRP10 (LDL receptor related protein 10)
- PCSK9 (proprotein convertase subtilisin/kexin type 9)
- PGAM4 (phosphoglycerate mutase family member 4)
- POLR2J3 (RNA polymerase II subunit J3)
- RAB15 (RAB15, member RAS oncogene family)
- RAB30 (RAB30, member RAS oncogene family)
- RRAD (RRAD, Ras related glycolysis inhibitor and calcium channel regulator)
- SLC29A1 (solute carrier family 29 member 1 (Augustine blood group))
- SLC6A1 (solute carrier family 6 member 1)
- SLC9A1 (solute carrier family 9 member A1)
- TADA2B (transcriptional adaptor 2B)
- UPK3BL1 (uroplakin 3B like 1)

Weak evidence from PAR-CLIP, PMID 23708386 (1):
SLC37A2

Weak evidence from PAR-CLIP, PMID 24398324 (2):
NRBP1, ARL6IP1

Weak evidence from PAR-CLIP, PMID 26701625 (28):
ACACA, CAPN15, CBX8, CTDSP1, CTXN1, EIF4G1, GABRQ, GTPBP2, HGS, ISY1-RAB43, LUZP1, MLEC, NACC2, PGAM1, PLAGL2, PTGES2, PTPN9, RAB11B, RAB1B, RAB43, RALY, SMC1A, SNX11, TGFBR3L, UBTF,
ZBTB37, ZNF740, ZNF787

Weak evidence from PAR-CLIP, PMID 27292025 (6):
- CANT1 (calcium activated nucleotidase 1)
- DUSP8 (dual specificity phosphatase 8)
- MDK (midkine)
- PHB2 (prohibitin 2)
- SLC24A3 (solute carrier family 24 member 3)
- ZNF219 (zinc finger protein 219)

microRNA: hsa-miR-7845-5p
